Reaction: CO2 + Alpha-Fluoro-beta-alanine + NH4(+) = alpha-Fluoro-beta-ureidopropionic acid + H2O
Not balanced or not checked.

The same reaction in each source database:
- BiGG: CO2 CO2 + Ammonium + Alpha-Fluoro-beta-alanine = H+ + H2O H2O + Alpha-Fluoro-beta-ureidopropionic acid

Names: Alpha-fluoro-beta-ureidopropionic acid amidohydrolase; beta-ureidopropionase
EC numbers: 3.5.1.6 (beta-ureidopropionase)
Source identifiers: BiGG AFLBURPPAAMH
MetaNetX MNXR152889
